Dhrs4 (MGI:MGI:90169)
Organism: Mus musculus
Type: Gene Ontology causal activity model

Annotated activities:
- Dhrs4 acts causally upstream of or within retinal metabolic process [direct assay: PMID 12680773]
- Dhrs4 has retinal dehydrogenase (NAD+) activity [direct assay: PMID 12680773]
Other statements:
- Dhrs4 (located in peroxisome) [direct assay: PMID 12680773]